Reaction: PMF [side 1] + Co(2+) [side 2] + K(+) [side 1] = PMF [side 2] + Co(2+) [side 1] + K(+) [side 2]
Mass and charge balanced. Transport between compartments.

The same reaction in each source database:
- BiGG: H+ [cytosol] + Potassium [cytosol] + Co2+ [periplasm] = Co2+ [cytosol] + H+ [periplasm] + Potassium [periplasm]

Names: Cobalt transport out via proton antiporter (periplasm)

Source identifiers: BiGG COBALTt4pp
MetaNetX MNXR96822
